Decreased, Ionotropic GABA receptor chloride channel conductance
Key event 1177, AOP-Wiki

Level of organisation: Cellular
Upstream events: Activated, presynaptic neuron 1

Part of:
- Neuron defect induced early behavioral change (AOP 471, as key event)